Acetylcholine
Drosophila melanogaster, Comparative Toxicogenomics Database, MeSH D000109

Interactions in context:
- Acetylcholine binds to and affects the activity of [NACHRALPHA6 protein binds to NACHRALPHA5 protein binds to RIC-3 protein] (PMID 19944756)
